Organism: Bacillus licheniformis (strain ATCC 14580 / DSM 13 / JCM 2505 / CCUG 7422 / NBRC 12200 / NCIMB 9375 / NCTC 10341 / NRRL NRS-1264 / Gibson 46)

Member: Glycerol-3-phosphate dehydrogenase [NAD(P)+], gene gpsA (BLi02420), UniProt Q65I16, EC 1.1.1.94
  dihydroxyacetone phosphate + NADH + H(+) => sn-glycerol 3-phosphate + NAD(+) [RHEA:11092]
  dihydroxyacetone phosphate + NADPH + H(+) => sn-glycerol 3-phosphate + NADP(+) [RHEA:11096]
  Location: Cytoplasm
  Function: Catalyzes the reduction of the glycolytic intermediate dihydroxyacetone phosphate (DHAP) to sn-glycerol 3-phosphate (G3P), the key precursor for phospholipid synthesis.
  Evidence for the pathway: by sequence model
Member: Heptaprenylglyceryl phosphate synthase, gene pcrB (BLi00714), UniProt Q65MR4, EC 2.5.1.n9
  sn-glycerol 1-phosphate + all-trans-heptaprenyl diphosphate = 3-heptaprenyl-sn-glycero-1-phosphate + diphosphate [RHEA:33495]
  Cofactors: Mg(2+)
  Evidence for the pathway: by sequence model

Pathway: glycerophospholipid metabolism (membrane lipid metabolism) in Bacillus licheniformis (strain ATCC 14580 / DSM 13 / JCM 2505 / CCUG 7422 / NBRC 12200 / NCIMB 9375 / NCTC 10341 / NRRL NRS-1264 / Gibson 46).
